NAALADL1 (Homo sapiens): relations recorded in Comparative Toxicogenomics Database

NAALADL1 is affected by 2-palmitoylglycerol [PMID 37199045]; Aflatoxin B2 alpha [PMID 30157460]; N(alpha)-methyl-L-tryptophan [PMID 31054353]; aflatoxin B1 [PMID 27153756]; benzo[a]pyrene [PMID 27901495]; bisphenol A [PMID 30903817]; cyclosporin A [PMID 25562108]; tris(2-butoxyethyl) phosphate [PMID 29024780]; valproic acid [PMID 29154799].